Pathway figure: Estrogen mechanisms of action that lead to neurotrophic and neuroprotective outcomes
Paper: Estrogen, Menopause, and the Aging Brain: How Basic Neuroscience Can Inform Hormone Therapy in Women. John H. Morrison, et al. J Neurosci. 2006 Oct 11;26(41):10332-10348. PMC6674699, F3

Caption: Estrogen mechanisms of action that lead to neurotrophic and neuroprotective outcomes. Top, 17-β-Estradiol (E2) acting via a membrane-associated site (mER) activates a cascade required for multiple responses that lead to enhanced neural plasticity, morphogenesis, neurogenesis, and neural survival. The signaling sequence induced by E2 at the membrane site is as follows: (1) E2 binding to mER, (2) E2–mER complexes with p85 to activate PI3K, (3) activating calcium-independent PKC, (4) phosphorylating the L-type calcium channel, (5) inducing calcium influx, (6) activating calcium-dependent PKCs, (7) activating Src kinase, (8) activating the MEK/ERK1/2 pathway, (9) ERK translocates to the nucleus, (10) activating and phosphorylating CREB, (11) enhancing transcription of antiapoptotic genes Bcl-2 and Bcl-xl, which enhance mitochondrial vitality, and spinophilin, which encourages synaptic growth, (12) simultaneously, estrogen activation of PI3K leads to activation of Akt, which phosphorylates and inhibits the proapoptotic protein BAD. Middle, Estrogen-induced neuroprotective mechanisms converge on mitochondria. Estrogen-activated cellular signaling cascade promotes enhanced mitochondrial function, leading to increased calcium load tolerance, enhanced electron transport chain efficiency, and promotion of antioxidant defense mechanisms. These actions are mediated by the regulation of both nuclear and mitochondrial encoded genes initiated by the activation of second-messenger signaling cascades. Bottom, Conceptual schematic of NeuroSERM design and therapeutic use. Consistent with the healthy cell bias of estrogen benefit hypothesis, NeuroSERM or PhytoSERM molecules would be administered before neurodegenerative insult while neurons are still healthy. NeuroSERM exposure would lead to enhanced neural survival mechanisms, represented as mitochondria with Bcl-2 additions, that promote neural defense against neurodegenerative insults associated with age-associated diseases such as Alzheimer's and Parkinson's. Designer NeuroSERM molecules target the membrane site of estrogen action, whereas PhytoSERM molecules preferentially target estrogen receptor β. AMPAR, AMPA receptor; C, cytochrome oxidase; F0, F1, ATPase subunits; LTD, long-term depression; LTP, long-term potentiation; NAD, nicotinamide adenine dinucleotide; NADH, nicotinamide adenine dinucleotide; VDCC, voltage-dependent calcium channel.
